# PDGF receptor beta - PDGF-BB complex
Organism: Mus musculus
Complex Portal accession: CPX-2908
Also called: PDGFRB-PDGFB heterotetramer; PDGFRB-PDGFB complex; PDGFR beta - PDGF-BB heterotetramer; PDGFR beta - PDGF-BB complex; PDGFR receptor beta - PDGF-BB heterotetramer
Assembly: Heterotetramer

Platelet-derived growth factor (PDGF) receptor beta (PDGFRbeta) that is activated by its bound ligand, PDGF B-chain. PDGFRbeta is a tyrosine-protein kinase that acts as a cell-surface receptor for PDGFB, and its related C- and D-chains, PDGFC (Q8CI19) and PDGFD (Q925I7). It autophosphorylates on multiple tyrosines upon ligand binding initiating several signalling cascades and phosphorylation of downstream targets. Growth factor that plays an essential role in the regulation of embryonic development, cell proliferation, cell migration, survival and chemotaxis. Potent mitogen for cells of mesenchymal origin. Required for normal proliferation and recruitment of pericytes and vascular smooth muscle cells in the central nervous system, skin, lung, heart and placenta. Required for normal blood vessel development, and for normal development of kidney glomeruli. Plays an important role in wound healing.

Properties: Heterotetramer, consisting of a dimeric ligand, PDGF-BB (CPX-2905), and a receptor, PDGFRbeta, that dimerises upon ligand binding.

Gene Ontology: platelet-derived growth factor receptor binding (GO:0005161); platelet-derived growth factor receptor-beta signaling pathway (GO:0035791); growth factor activity (GO:0008083); platelet-derived growth factor receptor-ligand complex (GO:1990270); peptidyl-tyrosine autophosphorylation (GO:0038083); platelet-derived growth factor beta-receptor activity (GO:0005019)

Components:
1. Pdgfrb (Platelet-derived growth factor receptor beta, UniProt P05622), 2 copies
2. Pdgfb (Platelet-derived growth factor subunit B, UniProt P31240), 2 copies

EC: 2.7.10.1
Evidence: biological system reconstruction evidence based on orthology evidence used in manual assertion (ECO:0005544)
References: PMID 15207811, PMID 8440729